Reaction: 1-hexadecanoyl-2-(9Z)-octadecenoyl-3-octadecanoyl-sn-glycerol (MNXM133746) + H2O (WATER) = 1,2-Diacyl-sn-glycerol (1-hexadecanoyl,2-(9Z)-octadecenoyl, 16:0/18:1(9Z)) (MNXM145574) + octadecanoate (MNXM236)
Not balanced or not checked.
Compounds:
- 1-hexadecanoyl-2-(9Z)-octadecenoyl-3-octadecanoyl-sn-glycerol (MNXM133746; chebi:77623), C55H104O6, charge 0, SMILES CCCCCCCC/C=C\CCCCCCCC(=O)O[C@H](COC(=O)CCCCCCCCCCCCCCC)COC(=O)CCCCCCCCCCCCCCCCC
- H2O (WATER; mnx:WATER), H2O, charge 0, SMILES [H]O[H]
- 1,2-Diacyl-sn-glycerol (1-hexadecanoyl,2-(9Z)-octadecenoyl, 16:0/18:1(9Z)) (MNXM145574; biggM:12dgr1601819Z)
- octadecanoate (MNXM236; chebi:25629), C18H35O2, charge -1, SMILES CCCCCCCCCCCCCCCCCC(=O)[O-]

The same reaction in each source database:
- BiGG: H+ + Octadecanoate (n-C18:0) + 1,2-Diacyl-sn-glycerol (1-hexadecanoyl,2-(9Z)-octadecenoyl, 16:0/18:1(9Z)) = H2O H2O + Triacylglycerol (16:0/18:1(9Z)/18:0)
- ModelSEED: H2O + Triacylglycerol (16:0/18:1(9Z)/18:0) = H+ + ocdca + 1,2-Diacyl-sn-glycerol (1-hexadecanoyl,2-(9Z)-octadecenoyl, 16:0/18:1(9Z))

Names: Triacylglycerol acylhydrolase (16:0/18:1(9Z)/18:0); triacylglycerol acylhydrolase (16:0/18:1(9Z)/18:0); R_TAGAH1601819Z180

Source identifiers: BiGG TAGAH1601819Z180, ModelSEED rxn35100
MetaNetX MNXR104672
